cyclohexyl methylphosphonic acid
Homo sapiens, Comparative Toxicogenomics Database, MeSH C073636

Cyclohexyl methylphosphonic acid analog results in decreased activity of protein:
- ACHE (PMID 26965078)

Cyclohexyl methylphosphonic acid binds to protein:
- BCHE (PMID 19715348)

Interactions in context:
- cyclohexyl methylphosphonic acid analog promotes the reaction [cyclohexyl methylphosphonic acid binds to BCHE protein] (PMID 19715348)
